EC 7.4.2.8: protein-secreting ATPase (part 2 of 2)

Reaction catalysed:
- ATP + H2O + cellular proteinSide 1 = ADP + phosphate + cellular proteinSide 2
Comments:
- A non-phosphorylated, non-ABC (ATP-binding cassette) ATPase that is involved in protein transport.
- There are several families of enzymes included here, e.g. ATP-hydrolyzing enzymes of the general secretory pathway (Sec or Type II), of the virulence-related secretory pathway (Type III) and of the conjugal DNA-protein transfer pathway (Type IV).
- Type II enzymes occur in bacteria, archaea and eucarya, whereas type III and type IV enzymes occur in bacteria where they form components of a multi-subunit complex.
- Formerly EC 3.6.3.50.
Class: Translocases (EC 7.-.-.-) > Catalysing the translocation amino acids and peptides (EC 7.4.-.-) > Linked to the hydrolysis of a nucleoside triphosphate (EC 7.4.2.-)
Cofactors recorded on its proteins: Zn(2+) (582)

- Limosilactobacillus reuteri subsp. reuteri (strain JCM 1112) (Lactobacillus reuteri): secA (B2G5Y8)
- Listeria innocua serovar 6a (strain ATCC BAA-680 / CLIP 11262): secA1 (Q927Y3), secA2 (Q92E69)
- Listeria monocytogenes serotype 1/2a (strain 10403S): secA2 (G2K3V6)
- Listeria monocytogenes serotype 4b (strain F2365): secA1 (Q71WR8), secA2 (Q722W7)
- Listeria monocytogenes serovar 1/2a (strain ATCC BAA-679 / EGD-e): secA1 (P47847), secA2 (P0DJP3)
- Listeria welshimeri: secA2 (Q2WCN1)
- Listeria welshimeri serovar 6b (strain ATCC 35897 / DSM 20650 / CCUG 15529 / CIP 8149 / NCTC 11857 / SLCC 5334 / V8): secA1 (A0ALJ4), secA2 (A0AG36)
- Macrococcoides caseolyticum (strain JCSC5402) (Macrococcus caseolyticus): secA (B9EAE8)
- Magnetococcus marinus (strain ATCC BAA-1437 / JCM 17883 / MC-1): secA1 (A0LCX0), secA2 (A0L9Q5), secA3 (A0L9N3)
- Malacoplasma penetrans (strain HF-2) (Mycoplasma penetrans): secA (Q8EVL6)
- Mannheimia succiniciproducens (strain KCTC 0769BP / MBEL55E): secA (Q65VS6)
- Maricaulis maris (strain MCS10) (Caulobacter maris): secA (Q0AMD3)
- Maridesulfovibrio salexigens (strain ATCC 14822 / DSM 2638 / NCIMB 8403 / VKM B-1763) (Desulfovibrio salexigens): secA (C6BVR6)
- Marinobacter nauticus (strain ATCC 700491 / DSM 11845 / VT8) (Marinobacter aquaeolei): secA (A1U3E9)
- Marinomonas sp. (strain MWYL1): secA (A6VYJ1)
- Mesomycoplasma hyopneumoniae (strain 232) (Mycoplasma hyopneumoniae): secA (Q601A7)
- Mesomycoplasma hyopneumoniae (strain 7448) (Mycoplasma hyopneumoniae): secA (Q4A8S6)
- Mesomycoplasma hyopneumoniae (strain J / ATCC 25934 / NCTC 10110) (Mycoplasma hyopneumoniae): secA (Q4AAP5)
- Mesoplasma florum (strain ATCC 33453 / NBRC 100688 / NCTC 11704 / L1) (Acholeplasma florum): secA (Q6F260)
- Mesorhizobium japonicum (strain LMG 29417 / CECT 9101 / MAFF 303099) (Mesorhizobium loti (strain MAFF 303099)): secA (Q98G67)
- Methylibium petroleiphilum (strain ATCC BAA-1232 / LMG 22953 / PM1): secA (A2SJF9)
- Methylobacillus flagellatus (strain ATCC 51484 / DSM 6875 / VKM B-1610 / KT): secA (Q1GZ36)
- Methylobacterium nodulans (strain LMG 21967 / CNCM I-2342 / ORS 2060): secA (B8IF29)
- Methylobacterium radiotolerans (strain ATCC 27329 / DSM 1819 / JCM 2831 / NBRC 15690 / NCIMB 10815 / 0-1): secA (B1LXI2)
- Methylobacterium sp. (strain 4-46): secA (B0U8E7)
- Methylocella silvestris (strain DSM 15510 / CIP 108128 / LMG 27833 / NCIMB 13906 / BL2): secA (B8EM60)
- Methylococcus capsulatus (strain ATCC 33009 / NCIMB 11132 / Bath): secA (Q607S5)
- Methylorubrum extorquens (strain CM4 / NCIMB 13688) (Methylobacterium extorquens): secA (B7KUB4)
- Micrococcus luteus (strain ATCC 4698 / DSM 20030 / JCM 1464 / CCM 169 / CCUG 5858 / IAM 1056 / NBRC 3333 / NCIMB 9278 / NCTC 2665 / VKM Ac-2230) (Micrococcus lysodeikticus): secA (C5CAR1)
- Microcystis aeruginosa (strain NIES-843 / IAM M-2473): secA (B0JLJ4)
- Moorella thermoacetica (strain ATCC 39073 / JCM 9320): secA (Q2RLX5)
- Mycobacterium avium (strain 104): secA (A0QGP2)
- Mycobacterium bovis (strain ATCC BAA-935 / AF2122/97): secA1 (P0A5Y9), secA2 (P66786)
- Mycobacterium bovis (strain BCG / Pasteur 1173P2): secA1 (A1KNP2), secA2 (A1KJN3)
- Mycobacterium leprae (strain TN): secA1 (P57996), secA2 (O32922)
- Mycobacterium sp. (strain JLS): secA1 (A3PWB2), secA2 (A3Q0I3)
- Mycobacterium sp. (strain KMS): secA1 (A1UCM5), secA2 (A1UGY0)
- Mycobacterium sp. (strain MCS): secA1 (Q1BCB9), secA2 (Q1B827)
- Mycobacterium tuberculosis (strain ATCC 25177 / H37Ra): secA1 (A5U7R4), secA2 (A5U3I8)
- Mycobacterium tuberculosis (strain ATCC 25618 / H37Rv): secA1 (P9WGP5), secA2 (P9WGP3)
- Mycobacterium tuberculosis (strain CDC 1551 / Oshkosh): secA1 (P9WGP4), secA2 (P9WGP2)
- Mycobacterium ulcerans (strain Agy99): secA1 (A0PRE5), secA2 (A0PSH1)
- Mycolicibacterium paratuberculosis (strain ATCC BAA-968 / K-10) (Mycobacterium paratuberculosis): secA1 (Q73UL2), secA2 (Q73ZR7)
- Mycolicibacterium smegmatis (strain ATCC 700084 / mc(2)155) (Mycobacterium smegmatis): secA1 (P71533), secA2 (A0QYG9)
- Mycolicibacterium vanbaalenii (strain DSM 7251 / JCM 13017 / BCRC 16820 / KCTC 9966 / NRRL B-24157 / PYR-1) (Mycobacterium vanbaalenii): secA1 (A1T5Y4), secA2 (A1T5H7), secA3 (A1T9W4)
- Mycoplasma capricolum subsp. capricolum (strain California kid / ATCC 27343 / NCTC 10154): secA (Q2ST71)
- Mycoplasma mobile (strain ATCC 43663 / 163K / NCTC 11711) (Mesomycoplasma mobile): secA (Q6KIK4)
- Mycoplasma mycoides subsp. mycoides SC (strain CCUG 32753 / NCTC 10114 / PG1): secA (Q6MUE3)
- Mycoplasmoides gallisepticum (strain R(low / passage 15 / clone 2)) (Mycoplasma gallisepticum): secA (Q7NC50)
- Mycoplasmoides genitalium (strain ATCC 33530 / DSM 19775 / NCTC 10195 / G37) (Mycoplasma genitalium): secA (P47318)
- Mycoplasmoides pneumoniae (strain ATCC 29342 / M129 / Subtype 1) (Mycoplasma pneumoniae): secA (P75559)
- Mycoplasmopsis pulmonis (strain UAB CTIP) (Mycoplasma pulmonis): secA (Q98RA6)
- Mycoplasmopsis synoviae (strain 53) (Mycoplasma synoviae): secA (Q4A6S2)
- Myxococcus xanthus (strain DK1622): secA (Q1D1H8)
- Neisseria gonorrhoeae (strain ATCC 700825 / FA 1090): secA (Q5F807)
- Neisseria gonorrhoeae (strain NCCP11945): secA (B4RKY2)
- Neisseria meningitidis serogroup A / serotype 4A (strain DSM 15465 / Z2491): secA (A1ISV1)
- Neisseria meningitidis serogroup B (strain ATCC BAA-335 / MC58): secA (Q9JYK8)
- Neisseria meningitidis serogroup C (strain 053442): secA (A9M0X2)
- Neisseria meningitidis serogroup C / serotype 2a (strain ATCC 700532 / DSM 15464 / FAM18): secA (A1KUX1)
- Nitratidesulfovibrio vulgaris (strain ATCC 29579 / DSM 644 / CCUG 34227 / NCIMB 8303 / VKM B-1760 / Hildenborough) (Desulfovibrio vulgaris): secA (Q72DV4)
- Nitratidesulfovibrio vulgaris (strain DP4) (Desulfovibrio vulgaris): secA (A1VFF6)
- Nitratidesulfovibrio vulgaris (strain DSM 19637 / Miyazaki F) (Desulfovibrio vulgaris): secA (B8DRH3)
- Nitratiruptor sp. (strain SB155-2): secA (A6Q383)
- Nitrobacter hamburgensis (strain DSM 10229 / NCIMB 13809 / X14): secA1 (Q1QQX2), secA2 (Q1QHC7)
- Nitrobacter winogradskyi (strain ATCC 25391 / DSM 10237 / CIP 104748 / NCIMB 11846 / Nb-255): secA (Q3SVN4)
- Nitrosococcus oceani (strain ATCC 19707 / BCRC 17464 / JCM 30415 / NCIMB 11848 / C-107): secA (Q3J799)
- Nitrosomonas europaea (strain ATCC 19718 / CIP 103999 / KCTC 2705 / NBRC 14298): secA (Q82W86)
- Nitrosomonas eutropha (strain DSM 101675 / C91 / Nm57): secA (Q0AH18)
- Nitrosospira multiformis (strain ATCC 25196 / NCIMB 11849 / C 71): secA1 (Q2Y647), secA2 (Q2YAJ4)
- Nocardia farcinica (strain IFM 10152): secA (Q5YQU1)
- Nocardioides sp. (strain ATCC BAA-499 / JS614): secA (A1SGL9)
- Nostoc punctiforme (strain ATCC 29133 / PCC 73102): secA (B2IUA9)
- Nostoc sp. (strain PCC 7120 / SAG 25.82 / UTEX 2576): secA (Q8YMS8)
- Novosphingobium aromaticivorans (strain ATCC 700278 / DSM 12444 / CCUG 56034 / CIP 105152 / NBRC 16084 / F199): secA (Q2G6U3)
- Oceanobacillus iheyensis (strain DSM 14371 / CIP 107618 / JCM 11309 / KCTC 3954 / HTE831): secA (Q8ENI7)
- Oenococcus oeni (strain ATCC BAA-331 / PSU-1): secA (Q04ED0)
- Oleidesulfovibrio alaskensis (strain ATCC BAA-1058 / DSM 17464 / G20) (Desulfovibrio alaskensis): secA (Q313L3)
- Olisthodiscus luteus (Marine phytoflagellate): secA (Q32743)
- Onion yellows phytoplasma (strain OY-M): secA (Q6YQA1)
- Orientia tsutsugamushi (strain Boryong) (Rickettsia tsutsugamushi): secA (A5CD15)
- Orientia tsutsugamushi (strain Ikeda) (Rickettsia tsutsugamushi): secA (B3CSS2)
- Paenarthrobacter aurescens (strain TC1): secA (A1R844)
- Parabacteroides distasonis (strain ATCC 8503 / DSM 20701 / CIP 104284 / JCM 5825 / NCTC 11152): secA (A6L997)
- Paraburkholderia phymatum (strain DSM 17167 / CIP 108236 / LMG 21445 / STM815) (Burkholderia phymatum): secA (B2JHF1)
- Paraburkholderia phytofirmans (strain DSM 17436 / LMG 22146 / PsJN) (Burkholderia phytofirmans): secA (B2SYW6)
- Paraburkholderia xenovorans (strain LB400): secA (Q13U01)
- Paracidovorax citrulli (strain AAC00-1) (Acidovorax citrulli): secA (A1TTE9)
- Paracoccus denitrificans (strain Pd 1222): secA (A1B592)
- Paramagnetospirillum magneticum (strain ATCC 700264 / AMB-1) (Magnetospirillum magneticum): secA (Q2W0C1)
- Parasynechococcus marenigrum (strain WH8102): secA (Q7UA15)
- Parvibaculum lavamentivorans (strain DS-1 / DSM 13023 / NCIMB 13966): secA (A7HTW6)
- Pasteurella multocida (strain Pm70): secA (Q9CLK7)
- Pectobacterium atrosepticum (strain SCRI 1043 / ATCC BAA-672) (Erwinia carotovora subsp. atroseptica): secA (Q6D0J2)
- Pectobacterium carotovorum subsp. carotovorum (Erwinia carotovora subsp. carotovora): outE (P31703)
- Pectobacterium carotovorum subsp. carotovorum (strain PC1): secA (C6DET4)
- Pediococcus pentosaceus (strain ATCC 25745 / CCUG 21536 / LMG 10740 / 183-1w): secA1 (Q03GZ8), secA2 (Q03HZ9)
- Pelagibacter ubique (strain HTCC1062): secA (Q4FNA5)
- Pelobacter propionicus (strain DSM 2379 / NBRC 103807 / OttBd1): secA (A1AM15)
- Pelodictyon phaeoclathratiforme (strain DSM 5477 / BU-1): secA (B4SHA9)
- Pelotomaculum thermopropionicum (strain DSM 13744 / JCM 10971 / SI): secA (A5CYJ1)
- Phaeodactylum tricornutum (strain CCAP 1055/1): secA (A0T0G5)
- Phocaeicola vulgatus (strain ATCC 8482 / DSM 1447 / JCM 5826 / CCUG 4940 / NBRC 14291 / NCTC 11154) (Bacteroides vulgatus): secA (A6L3G1)
- Photobacterium profundum (strain SS9): secA (Q6LMG3)
- Photorhabdus laumondii subsp. laumondii (strain DSM 15139 / CIP 105565 / TT01) (Photorhabdus luminescens subsp. laumondii): secA (Q7N156)
- Phytoplasma australiense: secA (B1VAB2)
- Picosynechococcus sp. (strain ATCC 27264 / PCC 7002 / PR-6) (Agmenellum quadruplicatum): secA (B1XL02)
- Polaromonas naphthalenivorans (strain CJ2): secA (A1VK79)
- Polaromonas sp. (strain JS666 / ATCC BAA-500): secA (Q12FA8)
- Polynucleobacter asymbioticus (strain DSM 18221 / CIP 109841 / QLW-P1DMWA-1) (Polynucleobacter necessarius subsp. asymbioticus): secA (A4SV83)
- Polynucleobacter necessarius subsp. necessarius (strain STIR1): secA (B1XT18)
- Porphyra purpurea (Red seaweed) (Ulva purpurea): secA (P51381)
- Porphyromonas gingivalis (strain ATCC 33277 / DSM 20709 / CIP 103683 / JCM 12257 / NCTC 11834 / 2561): secA (B2RKT2)
- Porphyromonas gingivalis (strain ATCC BAA-308 / W83): secA (Q7MWS5)
- Prochlorococcus marinus (strain AS9601): secA (A2BTM1)
- Prochlorococcus marinus (strain MIT 9211): secA (A9BD85)
- Prochlorococcus marinus (strain MIT 9215): secA (A8G7E5)
- Prochlorococcus marinus (strain MIT 9301): secA (A3PFC8)
- Prochlorococcus marinus (strain MIT 9303): secA (A2C5Z6)
- Prochlorococcus marinus (strain MIT 9312): secA (Q318A2)
- Prochlorococcus marinus (strain MIT 9313): secA (Q7V975)
- Prochlorococcus marinus (strain MIT 9515): secA (A2BZ24)
- Prochlorococcus marinus (strain NATL1A): secA (A2C591)
- Prochlorococcus marinus (strain NATL2A): secA (Q46IG8)
- Prochlorococcus marinus (strain SARG / CCMP1375 / SS120): secA (Q7V9M9)
- Prochlorococcus marinus subsp. pastoris (strain CCMP1986 / NIES-2087 / MED4): secA (Q7UZM1)
- Prosthecochloris aestuarii (strain DSM 271 / SK 413): secA (B4S7J9)
- Proteus mirabilis (strain HI4320): secA (B4F102)
- Protochlamydia amoebophila (strain UWE25): secA (Q6MEX9)
- Pseudarthrobacter chlorophenolicus (strain ATCC 700700 / DSM 12829 / CIP 107037 / JCM 12360 / KCTC 9906 / NCIMB 13794 / A6) (Arthrobacter chlorophenolicus): secA (B8HBL4)
- Pseudoalteromonas atlantica (strain T6c / ATCC BAA-1087): secA (Q15Q25)
- Pseudoalteromonas translucida (strain TAC 125): secA (Q3IJE7)
- Pseudomonas aeruginosa (strain ATCC 15692 / DSM 22644 / CIP 104116 / JCM 14847 / LMG 12228 / 1C / PRS 101 / PAO1): xcpR (Q00512), hxcR (Q9I5N9), secA (Q9LCT3)
- Pseudomonas aeruginosa (strain LESB58): secA (B7UZI1)
- Pseudomonas aeruginosa (strain UCBPP-PA14): secA (Q02H37)
- Pseudomonas entomophila (strain DSM 28517 / CCUG 61470 / CECT 7985 / L48): secA (Q1I5C6)
- Pseudomonas fluorescens (strain ATCC BAA-477 / NRRL B-23932 / Pf-5): secA (Q4K7C1)
- Pseudomonas fluorescens (strain Pf0-1): secA (Q3K7T9)
- Pseudomonas paraeruginosa (strain DSM 24068 / PA7) (Pseudomonas aeruginosa (strain PA7)): secA (A6VB75)
- Pseudomonas putida (strain ATCC 47054 / DSM 6125 / CFBP 8728 / NCIMB 11950 / KT2440): secA (Q88N69)
- Pseudomonas putida (strain ATCC 700007 / DSM 6899 / JCM 31910 / BCRC 17059 / LMG 24140 / F1): secA (A5W8P2)
- Pseudomonas putida (strain GB-1): secA (B0KFR8)
- Pseudomonas putida (strain W619): secA (B1J3I9)
- Pseudomonas savastanoi pv. phaseolicola (Pseudomonas syringae pv. phaseolicola): sctN (Q8RK01)
- Pseudomonas savastanoi pv. phaseolicola (strain 1448A / Race 6) (Pseudomonas syringae pv. phaseolicola (strain 1448A / Race 6)): secA (Q48EG6)
- Pseudomonas syringae pv. syringae: sctN (Q52371)
- Pseudomonas syringae pv. syringae (strain B728a): secA (Q4ZNZ8)
- Pseudomonas syringae pv. tomato (strain ATCC BAA-871 / DC3000): sctN (Q887B5), secA (Q87WZ3)
- Pseudothermotoga lettingae (strain ATCC BAA-301 / DSM 14385 / NBRC 107922 / TMO) (Thermotoga lettingae): secA (A8F530)
- Psychrobacter arcticus (strain DSM 17307 / VKM B-2377 / 273-4): secA (Q4FV40)
- Psychrobacter cryohalolentis (strain ATCC BAA-1226 / DSM 17306 / VKM B-2378 / K5): secA (Q1QE45)
- Psychrobacter sp. (strain PRwf-1): secA (A5WH15)
- Psychromonas ingrahamii (strain DSM 17664 / CCUG 51855 / 37): secA (A1SU27)
- Pyropia yezoensis (Susabi-nori) (Porphyra yezoensis): secA (Q1XDA6)
- Ralstonia nicotianae (strain ATCC BAA-1114 / GMI1000) (Ralstonia solanacearum): secA (Q8XVJ6)
- Ralstonia pickettii (strain 12J): secA (B2UCW7)
- Renibacterium salmoninarum (strain ATCC 33209 / DSM 20767 / JCM 11484 / NBRC 15589 / NCIMB 2235): secA (A9WMN9)
- Rhizobium etli (strain ATCC 51251 / DSM 11541 / JCM 21823 / NBRC 15573 / CFN 42): secA (Q2K3R7)
- Rhizobium etli (strain CIAT 652): secA (B3PP95)
- Rhizobium johnstonii (strain DSM 114642 / LMG 32736 / 3841) (Rhizobium leguminosarum bv. viciae): secA (Q1MB97)
- Rhizobium leguminosarum bv. trifolii (strain WSM2304): secA (B5ZRT0)
- Rhizobium meliloti (strain 1021) (Ensifer meliloti) (Sinorhizobium meliloti): secA (Q92MI9)
- Rhizobium rhizogenes (strain K84 / ATCC BAA-868) (Agrobacterium radiobacter): secA (B9JB90)
- Rhizorhabdus wittichii (strain DSM 6014 / CCUG 31198 / JCM 15750 / NBRC 105917 / EY 4224 / RW1) (Sphingomonas wittichii): secA (A5V9S7)
- Rhodobacter capsulatus (Rhodopseudomonas capsulata): secA (P52966)
- Rhodococcus erythropolis (strain PR4 / NBRC 100887): secA (C0ZWZ6)
- Rhodococcus jostii (strain RHA1): secA (Q0S2Y0)
- Rhodococcus opacus (strain B4): secA (C1B1E2)
- Rhodomonas salina (Pyrenomonas salina): secA (A6MVS6)
- Rhodopirellula baltica (strain DSM 10527 / NCIMB 13988 / SH1): secA1 (Q7UDY6), secA2 (Q7UWI5)
- Rhodopseudomonas palustris (strain ATCC BAA-98 / CGA009): secA (Q6NCG2)
- Rhodopseudomonas palustris (strain BisA53): secA1 (Q07VC7), secA2 (Q07HT2)
- Rhodopseudomonas palustris (strain BisB18): secA (Q21BY5)
- Rhodopseudomonas palustris (strain BisB5): secA (Q13EF2)
- Rhodopseudomonas palustris (strain HaA2): secA (Q2J2R9)
- Rhodopseudomonas palustris (strain TIE-1): secA (B3QBB7)
- Rhodospirillum centenum (strain ATCC 51521 / SW): secA (B6IUW0)
- Rhodospirillum rubrum (strain ATCC 11170 / ATH 1.1.1 / DSM 467 / LMG 4362 / NCIMB 8255 / S1): secA (Q2RXV5)
- Rickettsia africae (strain ESF-5): secA (C3PP10)
- Rickettsia akari (strain Hartford): secA (A8GP42)
- Rickettsia bellii (strain OSU 85-389): secA (A8GVH8)
- Rickettsia bellii (strain RML369-C): secA (Q1RI36)
- Rickettsia canadensis (strain McKiel): secA (A8EYB0)
- Rickettsia conorii (strain ATCC VR-613 / Malish 7): secA (Q92H92)
- Rickettsia felis (strain ATCC VR-1525 / URRWXCal2) (Rickettsia azadi): secA (Q4UKY1)
- Rickettsia massiliae (strain Mtu5): secA (A8F255)
- Rickettsia peacockii (strain Rustic): secA (C4K1J0)
- Rickettsia prowazekii (strain Madrid E): secA (Q9ZCX7)
- Rickettsia rickettsii (strain Iowa): secA (B0BYC1)
- Rickettsia rickettsii (strain Sheila Smith): secA (A8GSU6)
- Rickettsia typhi (strain ATCC VR-144 / Wilmington): secA (Q6TUJ8)
- Rippkaea orientalis (strain PCC 8801 / RF-1) (Cyanothece sp. (strain PCC 8801)): secA (B7K110)
- Roseiflexus sp. (strain RS-1): secA (A5URI4)
- Roseobacter denitrificans (strain ATCC 33942 / OCh 114) (Erythrobacter sp. (strain OCh 114)) (Roseobacter denitrificans): secA (Q16D42)
- Rubrobacter xylanophilus (strain DSM 9941 / JCM 11954 / NBRC 16129 / PRD-1): secA (Q1AVJ6)
- Ruegeria pomeroyi (strain ATCC 700808 / DSM 15171 / DSS-3) (Silicibacter pomeroyi): secA1 (Q5LWK0), secA2 (Q5LPY3)
- Ruegeria sp. (strain TM1040) (Silicibacter sp.): secA (Q1GCG7)
- Ruthia magnifica subsp. Calyptogena magnifica: secA (A1AV60)
- Saccharophagus degradans (strain 2-40 / ATCC 43961 / DSM 17024): secA (Q21MG1)
- Saccharopolyspora erythraea (strain ATCC 11635 / DSM 40517 / JCM 4748 / NBRC 13426 / NCIMB 8594 / NRRL 2338): secA (A4FNI7)
- Salinibacter ruber (strain DSM 13855 / M31): secA (Q2S4E4)
- Salmonella agona (strain SL483): secA (B5F7X1)
- Salmonella arizonae (strain ATCC BAA-731 / CDC346-86 / RSK2980): secA (A9MQB1)
- Salmonella choleraesuis (strain SC-B67): secA (Q57TC2)
- Salmonella dublin (strain CT_02021853): secA (B5FI79)
- Salmonella enteritidis PT4 (strain P125109): secA (B5R2N2)
- Salmonella gallinarum (strain 287/91 / NCTC 13346): secA (B5RH72)
- Salmonella heidelberg (strain SL476): secA (B4TJ94)
- Salmonella newport (strain SL254): secA (B4SU57)
- Salmonella paratyphi A (strain AKU_12601): secA (B5BLD0)
- Salmonella paratyphi A (strain ATCC 9150 / SARB42): secA (Q5PDC9)
- Salmonella paratyphi B (strain ATCC BAA-1250 / SPB7): secA (A9MZM7)
- Salmonella paratyphi C (strain RKS4594): secA (C0Q5J4)
- Salmonella schwarzengrund (strain CVM19633): secA (B4TXI5)
- Salmonella typhi: sctN1 (P0A1C0), secA (Q8Z9G3)
- Salmonella typhimurium (strain LT2 / SGSC1412 / ATCC 700720): sctN1 (P0A1B9), sctN2 (P74857), secA (Q8ZRT7)
- Serratia proteamaculans (strain 568): secA (A8G9T6)
- Shewanella amazonensis (strain ATCC BAA-1098 / SB2B): secA (A1S2G7)
- Shewanella baltica (strain OS155 / ATCC BAA-1091): secA (A3CZM9)
- Shewanella baltica (strain OS185): secA (A6WID9)
- Shewanella baltica (strain OS195): secA (A9KY37)
- Shewanella denitrificans (strain OS217 / ATCC BAA-1090 / DSM 15013): secA (Q12SB8)
- Shewanella frigidimarina (strain NCIMB 400): secA (Q07WJ3)
- Shewanella loihica (strain ATCC BAA-1088 / PV-4): secA (A3QIL3)
- Shewanella oneidensis (strain ATCC 700550 / JCM 31522 / CIP 106686 / LMG 19005 / NCIMB 14063 / MR-1): secA (Q8E9Q5)
- Shewanella piezotolerans (strain WP3 / JCM 13877): secA (B8CNL9)
- Shewanella putrefaciens (strain CN-32 / ATCC BAA-453): secA (A4Y2P4)
- Shewanella sediminis (strain HAW-EB3): secA (A8FQA8)
- Shewanella sp. (strain ANA-3): secA (A0L1N4)
- Shewanella sp. (strain MR-4): secA (Q0HE90)
- Shewanella sp. (strain MR-7): secA (Q0HZQ8)
- Shewanella sp. (strain W3-18-1): secA (A1RF04)
- Shewanella woodyi (strain ATCC 51908 / MS32): secA (B1KKW9)
- Shigella boydii serotype 18 (strain CDC 3083-94 / BS512): secA (B2U2A4)
- Shigella boydii serotype 4 (strain Sb227): secA (Q326D7)
- Shigella dysenteriae serotype 1 (strain Sd197): secA (Q32JZ4)
- Shigella flexneri: sctN (P0A1C1), secA (Q83SN2)
- Shigella flexneri serotype 5b (strain 8401): secA (Q0T899)
- Shigella sonnei: sctN (P0A1C2)
- Shigella sonnei (strain Ss046): secA (Q3Z5R1)
- Shouchella clausii (strain KSM-K16) (Alkalihalobacillus clausii): secA (Q5WDF8)
- Sinorhizobium fredii (strain NBRC 101917 / NGR234): sctN (P55717), secA (C3MHS0)
- Sinorhizobium medicae (strain WSM419) (Ensifer medicae): secA (A6UCG8)
- Sodalis glossinidius (strain morsitans): secA (Q2NVU3)
- Solibacter usitatus (strain Ellin6076): secA (Q01Y13)
- Solidesulfovibrio magneticus (strain ATCC 700980 / DSM 13731 / RS-1) (Desulfovibrio magneticus): secA (C4XJ72)
- Sorangium cellulosum (strain So ce56) (Polyangium cellulosum (strain So ce56)): secA (A9GI17)
- Sphingopyxis alaskensis (strain DSM 13593 / LMG 18877 / RB2256) (Sphingomonas alaskensis): secA (Q1GS43)
- Staphylococcus aureus (strain COL): secA1 (Q5HHR7), secA2 (Q5HCP8)
- Staphylococcus aureus (strain MRSA252): secA1 (Q6GIN8), secA2 (Q6GDF3)
- Staphylococcus aureus (strain MSSA476): secA1 (Q6GB77), secA2 (Q6G625)
- Staphylococcus aureus (strain MW2): secA1 (Q7A1G4), secA2 (Q8NUJ8)
- Staphylococcus aureus (strain Mu3 / ATCC 700698): secA1 (A7WZP8), secA2 (A7X735)
- Staphylococcus aureus (strain Mu50 / ATCC 700699): secA1 (Q99VM2), secA2 (Q99QY9)
- Staphylococcus aureus (strain N315): secA1 (Q7A6R5), secA2 (Q7A366)
- Staphylococcus aureus (strain NCTC 8325 / PS 47): secA1 (O06446), secA2 (Q2FUW6)
- Staphylococcus aureus (strain Newman): secA1 (A6QF62), secA2 (A6QKD8)
- Staphylococcus aureus (strain USA300): secA1 (Q2FIN8), secA2 (Q2FDL0)
- Staphylococcus aureus (strain bovine RF122 / ET3-1): secA (Q2YSH6)
- Staphylococcus carnosus (strain TM300): secA (P47994)
- Staphylococcus epidermidis (strain ATCC 12228 / FDA PCI 1200): secA1 (Q8CPZ2), secA2 (Q8CMU9)
- Staphylococcus epidermidis (strain ATCC 35984 / DSM 28319 / BCRC 17069 / CCUG 31568 / BM 3577 / RP62A): secA1 (Q5HQX6), secA2 (Q5HKR6)
- Staphylococcus haemolyticus (strain JCSC1435): secA1 (Q4L4H8), secA2 (Q4L9N5)
- Staphylococcus saprophyticus subsp. saprophyticus (strain ATCC 15305 / DSM 20229 / NCIMB 8711 / NCTC 7292 / S-41): secA (Q49VV2)
- Stenotrophomonas maltophilia (strain K279a): secA (B2FPB2)
- Stenotrophomonas maltophilia (strain R551-3): secA (B4SJY4)
- Streptococcus agalactiae serotype III (strain NEM316): secA1 (Q8E3M6), secA2 (Q8E484)
- Streptococcus agalactiae serotype Ia (strain ATCC 27591 / A909 / CDC SS700): secA1 (Q3JZK2), secA2 (Q3K063)
- Streptococcus agalactiae serotype V (strain ATCC BAA-611 / 2603 V/R): secA1 (Q8DY07), secA2 (Q8DYM7)
- Streptococcus equi subsp. equi (strain 4047): secA (C0M683)
- Streptococcus equi subsp. zooepidemicus (strain H70): secA (C0MEB9)
- Streptococcus equi subsp. zooepidemicus (strain MGCS10565): secA (B4U176)
- Streptococcus gordonii: secA1 (Q9AET4), secA2 (Q9AET6)
- Streptococcus gordonii (strain Challis / ATCC 35105 / BCRC 15272 / CH1 / DL1 / V288): secA (A8AVC1)
- Streptococcus mutans serotype c (strain ATCC 700610 / UA159): secA (Q8DSF0)
- Streptococcus pneumoniae (strain 70585): secA (C1C8U0)
- Streptococcus pneumoniae (strain ATCC BAA-255 / R6): secA (Q8DNT8)
- Streptococcus pneumoniae (strain P1031): secA (C1CM38)
- Streptococcus pneumoniae (strain Taiwan19F-14): secA (C1CSW3)
- Streptococcus pneumoniae serotype 19F (strain G54): secA (B5E749)
- Streptococcus pneumoniae serotype 2 (strain D39 / NCTC 7466): secA (Q04J70)
- Streptococcus pneumoniae serotype 4 (strain ATCC BAA-334 / TIGR4): secA1 (Q97PD6), secA2 (Q97P83)
- Streptococcus pyogenes serotype M1: secA (Q99Y96)
- Streptococcus pyogenes serotype M12 (strain MGAS2096): secA (Q1JA48)
- Streptococcus pyogenes serotype M12 (strain MGAS9429): secA (Q1JK98)
- Streptococcus pyogenes serotype M18 (strain MGAS8232): secA (Q8NZK2)
- Streptococcus pyogenes serotype M2 (strain MGAS10270): secA (Q1JF92)
- Streptococcus pyogenes serotype M28 (strain MGAS6180): secA (Q48RM6)
- Streptococcus pyogenes serotype M3 (strain ATCC BAA-595 / MGAS315): secA (P0DF66)
- Streptococcus pyogenes serotype M3 (strain SSI-1): secA (P0DF67)
- Streptococcus pyogenes serotype M4 (strain MGAS10750): secA (Q1J543)
- Streptococcus pyogenes serotype M49 (strain NZ131): secA (B5XI23)
- Streptococcus pyogenes serotype M5 (strain Manfredo): secA (A2RCT1)
- Streptococcus pyogenes serotype M6 (strain ATCC BAA-946 / MGAS10394): secA (Q5XAA2)
- Streptococcus sanguinis (strain SK36): secA1 (A3CLD3), secA2 (A3CM59)
- Streptococcus suis (strain 05ZYH33): secA (A4VXE1)
- Streptococcus suis (strain 98HAH33): secA (A4W3N7)
- Streptococcus thermophilus (strain ATCC BAA-250 / LMG 18311): secA (Q5M2S3)
- Streptococcus thermophilus (strain ATCC BAA-491 / LMD-9): secA (Q03IX4)
- Streptococcus thermophilus (strain CNRZ 1066): secA (Q5LY68)
- Streptococcus uberis (strain ATCC BAA-854 / 0140J): secA (B9DVI5)
- Streptomyces avermitilis (strain ATCC 31267 / DSM 46492 / JCM 5070 / NBRC 14893 / NCIMB 12804 / NRRL 8165 / MA-4680): secA1 (Q82DB1), secA2 (Q82K39)
- Streptomyces coelicolor (strain ATCC BAA-471 / A3(2) / M145): secA (P0A4G6)
- Streptomyces griseus: secA (P95759)
- Streptomyces griseus subsp. griseus (strain JCM 4626 / CBS 651.72 / NBRC 13350 / KCC S-0626 / ISP 5235): secA (B1VUY4)
- Streptomyces lividans: secA (P0A4G7)
- Stutzerimonas stutzeri (strain A1501) (Pseudomonas stutzeri): secA (A4VPA3)
- Sulfurimonas denitrificans (strain ATCC 33889 / DSM 1251) (Thiomicrospira denitrificans (strain ATCC 33889 / DSM 1251)): secA (Q30RR0)
- Sulfurovum sp. (strain NBC37-1): secA (A6QAC7)
- Symbiobacterium thermophilum (strain DSM 24528 / JCM 14929 / IAM 14863 / T): secA (Q67T83)
- Synechococcus elongatus (strain ATCC 33912 / PCC 7942 / FACHB-805) (Anacystis nidulans R2): secA (Q55357)
- Synechococcus sp. (strain ATCC 27144 / PCC 6301 / SAUG 1402/1) (Anacystis nidulans): secA (Q5N2Q7)
- Synechococcus sp. (strain CC9311): secA (Q0IDZ9)
- Synechococcus sp. (strain CC9605): secA (Q3ANH2)
- Synechococcus sp. (strain CC9902): secA (Q3B0N0)
- Synechococcus sp. (strain JA-2-3B'a(2-13)) (Cyanobacteria bacterium Yellowstone B-Prime): secA (Q2JJ09)
- Synechococcus sp. (strain JA-3-3Ab) (Cyanobacteria bacterium Yellowstone A-Prime): secA (Q2JW99)
- Synechococcus sp. (strain RCC307): secA (A5GQ30)
- Synechococcus sp. (strain WH7803): secA (A5GI02)
- Synechocystis sp. (strain ATCC 27184 / PCC 6803 / Kazusa): secA (Q55709)
- Syntrophobacter fumaroxidans (strain DSM 10017 / MPOB): secA (A0LHJ3)
- Syntrophomonas wolfei subsp. wolfei (strain DSM 2245B / Goettingen): secA (Q0B0B4)
- Syntrophotalea carbinolica (strain DSM 2380 / NBRC 103641 / GraBd1) (Pelobacter carbinolicus): secA (Q3A245)
- Syntrophus aciditrophicus (strain SB): secA (Q2LTP4)
- Teredinibacter turnerae (strain ATCC 39867 / T7901): secA (C5BP26)
- Thalassiosira pseudonana (Marine diatom) (Cyclotella nana): secA (A0T0V8)
- Thermobifida fusca (strain YX): secA1 (Q47LZ9), secA2 (Q47RW8)
- Thermodesulfovibrio yellowstonii (strain ATCC 51303 / DSM 11347 / YP87): secA (B5YKT5)
- Thermosipho africanus (strain TCF52B): secA (B7ICY9)
- Thermosipho melanesiensis (strain DSM 12029 / CIP 104789 / BI429): secA (A6LKK5)
- Thermosynechococcus vestitus (strain NIES-2133 / IAM M-273 / BP-1): secA (Q8DHU4)
- Thermotoga maritima (strain ATCC 43589 / DSM 3109 / JCM 10099 / NBRC 100826 / MSB8): secA (Q9X1R4)
- Thermotoga neapolitana (strain ATCC 49049 / DSM 4359 / NBRC 107923 / NS-E): secA (B9K8Q4)
- Thermotoga petrophila (strain ATCC BAA-488 / DSM 13995 / JCM 10881 / RKU-1): secA (A5IM05)
- Thermotoga sp. (strain RQ2): secA (B1LB87)
- Thermus thermophilus (strain ATCC 27634 / DSM 579 / HB8): secA (Q5SIW3)
- Thermus thermophilus (strain ATCC BAA-163 / DSM 7039 / HB27): secA (Q72J92)
- Thioalkalivibrio sulfidiphilus (strain HL-EbGR7): secA (B8GMN9)
- Thiobacillus denitrificans (strain ATCC 25259 / T1): secA (Q3SMG1)
- Tolumonas auensis (strain DSM 9187 / NBRC 110442 / TA 4): secA (C4LA32)
- Treponema denticola (strain ATCC 35405 / DSM 14222 / CIP 103919 / JCM 8153 / KCTC 15104): secA (Q73LG6)
- Treponema pallidum (strain DSM 117211 / Nichols): secA (O83394)
- Trichlorobacter lovleyi (strain ATCC BAA-1151 / DSM 17278 / SZ) (Geobacter lovleyi): secA (B3E5W3)
- Trichodesmium erythraeum (strain IMS101): secA (Q10VW7)
- Trichormus variabilis (strain ATCC 29413 / PCC 7937) (Anabaena variabilis): secA (Q3MB92)
- Trieres chinensis (Marine centric diatom) (Odontella sinensis): secA (P49649)
- Tropheryma whipplei (strain TW08/27) (Whipple's bacillus): secA (Q83NT4)
- Tropheryma whipplei (strain Twist) (Whipple's bacillus): secA (Q83N29)
- Ureaplasma parvum serovar 3 (strain ATCC 27815 / 27 / NCTC 11736): secA (B1AIA8)
- Ureaplasma parvum serovar 3 (strain ATCC 700970): secA (Q9PR25)
- Variovorax paradoxus (strain S110): secA (C5CXY9)
- Verminephrobacter eiseniae (strain EF01-2): secA (A1WPS8)
- Vesicomyosocius okutanii subsp. Calyptogena okutanii (strain HA): secA (A5CY18)
- Vibrio atlanticus (strain LGP32) (Vibrio splendidus (strain Mel32)): secA (B7VJ09)
- Vibrio campbellii (strain ATCC BAA-1116): secA (A7MXQ8)
- Vibrio cholerae serotype O1 (strain ATCC 39315 / El Tor Inaba N16961): epsE (P37093), secA (Q9KPH4)
- Vibrio cholerae serotype O1 (strain ATCC 39541 / Classical Ogawa 395 / O395): secA (A5F5P1)
- Vibrio cholerae serotype O1 (strain M66-2): secA (C3LQT9)
- Vibrio parahaemolyticus serotype O3:K6 (strain RIMD 2210633): secA (Q87SF7)
- Vibrio vulnificus (strain CMCP6): secA (Q8DEL8)
- Vibrio vulnificus (strain YJ016): secA (Q7MNU4)
- Wigglesworthia glossinidia brevipalpis: secA (Q8D301)
- Wolbachia pipientis wMel: secA (Q73HK8)
- Wolbachia sp. subsp. Brugia malayi (strain TRS): secA (Q5GT19)
- Wolinella succinogenes (strain ATCC 29543 / DSM 1740 / CCUG 13145 / JCM 31913 / LMG 7466 / NCTC 11488 / FDC 602W) (Vibrio succinogenes): secA (Q7M919)
- Xanthobacter versatilis: secA (A7ICM7)
- Xanthomonas campestris pv. campestris (strain 8004): secA (Q4UQX9)
- Xanthomonas campestris pv. campestris (strain ATCC 33913 / DSM 3586 / NCPPB 528 / LMG 568 / P 25): xpsE (P31742), secA (Q8PCJ2)
- Xanthomonas campestris pv. campestris (strain B100): secA (B0RV96)
- Xanthomonas citri pv. citri (strain 306): secA (Q8PPA0)
- Xanthomonas euvesicatoria: sctN (P80153)
- Xanthomonas euvesicatoria pv. vesicatoria (strain 85-10) (Xanthomonas campestris pv. vesicatoria): secA (Q3BXE3)
- Xanthomonas oryzae pv. oryzae (strain KACC10331 / KXO85): secA (Q5GW49)
- Xanthomonas oryzae pv. oryzae (strain MAFF 311018): secA (Q2NZC7)
- Xanthomonas oryzae pv. oryzae (strain PXO99A): secA (B2SPL6)
- Xylella fastidiosa (strain 9a5c): secA (Q9PF72)
- Xylella fastidiosa (strain M12): secA (B0U4Y8)
- Xylella fastidiosa (strain M23): secA (B2I9A3)
- Xylella fastidiosa (strain Temecula1 / ATCC 700964): secA (Q87AG8)
- Yersinia enterocolitica: sctN (P40290)
- Yersinia enterocolitica serotype O:8 / biotype 1B (strain NCTC 13174 / 8081): secA (A1JJK2)
- Yersinia pestis: sctN (Q7ARI8), secA (Q7CGB6)
- Yersinia pestis (strain Pestoides F): secA (A4TQ74)
- Yersinia pestis bv. Antiqua (strain Angola): secA (A9R0R9)
- Yersinia pestis bv. Antiqua (strain Antiqua): secA (Q1C223)
- Yersinia pestis bv. Antiqua (strain Nepal516): secA (Q1CML8)
- Yersinia pseudotuberculosis serotype I (strain IP32953): sctN (P40291), secA (Q66EJ6)
- Yersinia pseudotuberculosis serotype IB (strain PB1/+): secA (B2K4F5)
- Yersinia pseudotuberculosis serotype O:1b (strain IP 31758): secA (A7FM57)
- Yersinia pseudotuberculosis serotype O:3 (strain YPIII): secA (B1JK72)
- Zymomonas mobilis subsp. mobilis (strain ATCC 31821 / ZM4 / CP4): secA (Q5NP12)
